Group XV phospholipase A2 (PLA2G15, UniProt Q8NCC3)

Organism: Homo sapiens
EC: 2.3.1.-

Function
Has transacylase and calcium-independent phospholipase A2 activity. Catalyzes the formation of 1-O-acyl-N-acetylsphingosine and the concomitant release of a lyso-phospholipid (By similarity). May have weak lysophospholipase activity.

Reactions catalysed
LysoPC(16:0/0:0) => CDP-Choline
LysoPE(16:0/0:0) => Glycerylphosphorylethanolamine